Organism: Pseudomonas aeruginosa (strain ATCC 15692 / DSM 22644 / CIP 104116 / JCM 14847 / LMG 12228 / 1C / PRS 101 / PAO1)

Sub-pathway: N(1)-(5-phospho-D-ribosyl)glycinamide from 5-phospho-alpha-D-ribose 1-diphosphate
Step 1 of 2: Amidophosphoribosyltransferase, gene purF (PA3108), UniProt Q51342, EC 2.4.2.14
  5-phospho-beta-D-ribosylamine + L-glutamate + diphosphate = 5-phospho-alpha-D-ribose 1-diphosphate + L-glutamine + H2O [RHEA:14905]
  Cofactors: Mg(2+)
  Evidence for the pathway: by sequence model
Step 2 of 2: Phosphoribosylamine--glycine ligase, gene purD (PA4855), UniProt Q9HUV8, EC 6.3.4.13
  5-phospho-beta-D-ribosylamine + glycine + ATP = N(1)-(5-phospho-beta-D-ribosyl)glycinamide + ADP + phosphate + H(+) [RHEA:17453]
  Cofactors: Mg(2+), Mn(2+)
  Evidence for the pathway: by sequence model

Sub-pathway: N(2)-formyl-N(1)-(5-phospho-D-ribosyl)glycinamide from N(1)-(5-phospho-D-ribosyl)glycinamide (formate route)
Step 1 of 1: Formate-dependent phosphoribosylglycinamide formyltransferase, gene purT (PA3751), UniProt Q9HXP3, EC 6.3.1.21
  N(1)-(5-phospho-beta-D-ribosyl)glycinamide + formate + ATP => N(2)-formyl-N(1)-(5-phospho-beta-D-ribosyl)glycinamide + ADP + phosphate + H(+) [RHEA:24829]
  Function: Involved in the de novo purine biosynthesis. Catalyzes the transfer of formate to 5-phospho-ribosyl-glycinamide (GAR), producing 5-phospho-ribosyl-N-formylglycinamide (FGAR). Formate is provided by PurU via hydrolysis of 10-formyl-tetrahydrofolate.
  Evidence for the pathway: by sequence model

Sub-pathway: 5-amino-1-(5-phospho-D-ribosyl)imidazole from N(2)-formyl-N(1)-(5-phospho-D-ribosyl)glycinamide
Step 1 of 2: Phosphoribosylformylglycinamidine synthase, gene purL (PA3763), UniProt Q9HXN2, EC 6.3.5.3
  N(2)-formyl-N(1)-(5-phospho-beta-D-ribosyl)glycinamide + L-glutamine + ATP + H2O = 2-formamido-N(1)-(5-O-phospho-beta-D-ribosyl)acetamidine + L-glutamate + ADP + phosphate + H(+) [RHEA:17129]
  Location: Cytoplasm
  Function: Phosphoribosylformylglycinamidine synthase involved in the purines biosynthetic pathway. Catalyzes the ATP-dependent conversion of formylglycinamide ribonucleotide (FGAR) and glutamine to yield formylglycinamidine ribonucleotide (FGAM) and glutamate.
  Evidence for the pathway: by sequence model
Step 2 of 2: Phosphoribosylformylglycinamidine cyclo-ligase, gene purM (PA0945), UniProt Q9I513, EC 6.3.3.1
  2-formamido-N(1)-(5-O-phospho-beta-D-ribosyl)acetamidine + ATP = 5-amino-1-(5-phospho-beta-D-ribosyl)imidazole + ADP + phosphate + H(+) [RHEA:23032]
  Location: Cytoplasm
  Evidence for the pathway: by sequence model

Sub-pathway: 5-amino-1-(5-phospho-D-ribosyl)imidazole-4-carboxylate from 5-amino-1-(5-phospho-D-ribosyl)imidazole (N5-CAIR route)
Step 1 of 2: N5-carboxyaminoimidazole ribonucleotide synthase, gene purK (PA5425), UniProt P72158, EC 6.3.4.18
  5-amino-1-(5-phospho-beta-D-ribosyl)imidazole + hydrogencarbonate + ATP = 5-carboxyamino-1-(5-phospho-D-ribosyl)imidazole + ADP + phosphate + 2 H(+) [RHEA:19317]
  Evidence for the pathway: by sequence model
Step 2 of 2: N5-carboxyaminoimidazole ribonucleotide mutase, gene purE (PA5426), UniProt P72157, EC 5.4.99.18
  5-carboxyamino-1-(5-phospho-D-ribosyl)imidazole + H(+) = 5-amino-1-(5-phospho-D-ribosyl)imidazole-4-carboxylate [RHEA:13193]
  Evidence for the pathway: by sequence model

Sub-pathway: 5-amino-1-(5-phospho-D-ribosyl)imidazole-4-carboxamide from 5-amino-1-(5-phospho-D-ribosyl)imidazole-4-carboxylate
Step 1 of 2: Phosphoribosylaminoimidazole-succinocarboxamide synthase, gene purC (PA1013), UniProt Q9I4W0, EC 6.3.2.6
  5-amino-1-(5-phospho-D-ribosyl)imidazole-4-carboxylate + L-aspartate + ATP = (2S)-2-[5-amino-1-(5-phospho-beta-D-ribosyl)imidazole-4-carboxamido]succinate + ADP + phosphate + 2 H(+) [RHEA:22628]
  Evidence for the pathway: by sequence model
Step 2 of 2: Adenylosuccinate lyase, gene purB (PA2629), UniProt Q9I0K9, EC 4.3.2.2
  N(6)-(1,2-dicarboxyethyl)-AMP => fumarate + AMP [RHEA:16853]
  (2S)-2-[5-amino-1-(5-phospho-beta-D-ribosyl)imidazole-4-carboxamido]succinate => 5-amino-1-(5-phospho-beta-D-ribosyl)imidazole-4-carboxamide + fumarate [RHEA:23920]
  Function: Catalyzes two reactions in de novo purine nucleotide biosynthesis. Catalyzes the breakdown of 5-aminoimidazole- (N-succinylocarboxamide) ribotide (SAICAR or 2-[5-amino-1-(5-phospho-beta-D-ribosyl)imidazole-4-carboxamido]succinate) to 5-aminoimidazole-4-carboxamide ribotide (AICAR or 5-amino-1-(5-phospho-beta-D-ribosyl)imidazole-4-carboxamide) and fumarate, and of adenylosuccinate (ADS or N(6)-(1,2-dicarboxyethyl)-AMP) to adenosine monophosphate (AMP) and fumarate.

Sub-pathway: 5-formamido-1-(5-phospho-D-ribosyl)imidazole-4-carboxamide from 5-amino-1-(5-phospho-D-ribosyl)imidazole-4-carboxamide (10-formyl THF route)
Step 1 of 1: Bifunctional purine biosynthesis protein PurH, gene purH (PA4854), UniProt Q9HUV9, EC 2.1.2.3, 3.5.4.10
  (6R)-10-formyltetrahydrofolate + 5-amino-1-(5-phospho-beta-D-ribosyl)imidazole-4-carboxamide = 5-formamido-1-(5-phospho-D-ribosyl)imidazole-4-carboxamide + (6S)-5,6,7,8-tetrahydrofolate [RHEA:22192]
  IMP + H2O = 5-formamido-1-(5-phospho-D-ribosyl)imidazole-4-carboxamide [RHEA:18445]
  Evidence for the pathway: by sequence model

Sub-pathway: IMP from 5-formamido-1-(5-phospho-D-ribosyl)imidazole-4-carboxamide
Step 1 of 1: Bifunctional purine biosynthesis protein PurH, gene purH (PA4854), UniProt Q9HUV9, EC 2.1.2.3, 3.5.4.10
  (6R)-10-formyltetrahydrofolate + 5-amino-1-(5-phospho-beta-D-ribosyl)imidazole-4-carboxamide = 5-formamido-1-(5-phospho-D-ribosyl)imidazole-4-carboxamide + (6S)-5,6,7,8-tetrahydrofolate [RHEA:22192]
  IMP + H2O = 5-formamido-1-(5-phospho-D-ribosyl)imidazole-4-carboxamide [RHEA:18445]
  Evidence for the pathway: by sequence model

Pathway: IMP biosynthesis via de novo pathway (purine metabolism) in Pseudomonas aeruginosa (strain ATCC 15692 / DSM 22644 / CIP 104116 / JCM 14847 / LMG 12228 / 1C / PRS 101 / PAO1).
